Canto-Encalada2022-FBA of simultaneous degradation of ammonia and pollutants (BioModels BIOMD0000001061): Tropane, piperidine and pyridine alkaloid biosynthesis
Organism: Nitrosomonas europaea
1 reaction and 4 genes.
The model assigns no subsystems; reactions are grouped by the KEGG pathway of their KEGG reaction, so a group may be only a fragment of its pathway.

reaction | equation | compartment | EC | gene rule | PMID
Phenylalanine transaminase | 2-Oxoglutarate + L-Phenylalanine ⇌ L-Glutamate + Phenylpyruvate | cytosol | 2.6.1.1, 2.6.1.5, 2.6.1.57, 2.6.1.9 | ALW85_RS04105 or ALW85_RS09855 or ALW85_RS01775 or ALW85_RS03390 | -